Equation: thiocyanate + H2O + 2 H(+) = carbonyl sulfide + NH4(+)
Left side:
- thiocyanate: CHEBI:18022; formula CNS, charge -1; SMILES N#C[S-]
- H2O [water]: CHEBI:15377; formula H2O, charge 0; SMILES O
- 2 x H(+) [hydron]: CHEBI:15378; formula H, charge 1; SMILES [H+]
Right side:
- carbonyl sulfide: CHEBI:16573; formula COS, charge 0; SMILES O=C=S
- NH4(+) [ammonium]: CHEBI:28938; formula H4N, charge 1; SMILES [NH4+]
Reaction SMILES (left to right): N#C[S-].[H]O[H].[H+].[H+]>>O=C=S.[H][N+]([H])([H])[H]
Status: approved, chemically balanced.

Enzymes curated in Swiss-Prot (3 proteins, 1 organisms):
- Thiobacillus thioparus: scnB (O66186); scnA (O66187); scnC (O66188)

Literature: PMID:1577754, PMID:9573140, PMID:17964868

Enzyme classification: EC 3.5.5.8, thiocyanate hydrolase
Gene Ontology function: GO:0018760 thiocyanate hydrolase activity
Cross-references: M-CSA M0284; MetaCyc RXN-1761; KEGG R05780
Rhea entry RHEA:21464.
